YARS1
Organism: Homo sapiens
Protein name: Tyrosine--tRNA ligase, cytoplasmic

Receptors in cell-cell communication lists:
1. CXCR1 (C-X-C chemokine receptor type 1): listed by CellPhoneDB (via LIANA), CellTalkDB, Guide to Pharmacology (via LIANA), NicheNet v2, OmniPath ligrecextra; stimulation; PMID 26198319, 32196115, 32103204